Organism: Mus musculus

Receptors in cell-cell communication lists:
1. [this ligand]: listed by CellChatDB v2, ConnectomeDB2025; PCDH signalling; cell-cell contact; PMID 35253643, 32694982, 25171406

Ligand: Pcdhga1